MNXR120164: 2-(2,4-dihydroxy-6-methylbenzoyl)benzene-1,3,5-triol synthase

Reaction: acetyl-CoA (MNXM1104266) + 6 malonyl-CoA (MNXM1106093) + 6 H(+) (MNXM1) + a soluble [acyl-carrier protein] (MNXM740695) = 6 CO2 (MNXM13) + a 1-(2,4-dihydroxy-6-methylphenyl)octane-1,3,5,7-tetrone-[acp] (MNXM147664) + 7 CoA (MNXM727276) + H2O (WATER)
Mass and charge balanced.
Compounds:
- acetyl-CoA (MNXM1104266; chebi:57288), C23H34N7O17P3S, charge -4, SMILES CC(=O)SCCNC(=O)CCNC(=O)[C@H](O)C(C)(C)COP(=O)([O-])OP(=O)([O-])OC[C@H]1O[C@@H](N2C=NC3=C2N=CN=C3N)[C@H](O)[C@@H]1OP(=O)([O-])[O-]
- malonyl-CoA (MNXM1106093; chebi:57384), C24H33N7O19P3S, charge -5, SMILES CC(C)(COP(=O)([O-])OP(=O)([O-])OC[C@H]1O[C@@H](N2C=NC3=C2N=CN=C3N)[C@H](O)[C@@H]1OP(=O)([O-])[O-])[C@@H](O)C(=O)NCCC(=O)NCCSC(=O)CC(=O)[O-]
- H(+) (MNXM1; mnx:PROTON), H, charge 1, SMILES [H+]
- a soluble [acyl-carrier protein] (MNXM740695; metacycM:ACP), C14H25N3O8PS*2, charge -1, SMILES [*]N[C@@H](COP(=O)([O-])OCC(C)(C)[C@@H](O)C(=O)NCCC(=O)NCCS)C([*])=O
- CO2 (MNXM13; chebi:16526), CO2, charge 0, SMILES O=C=O
- a 1-(2,4-dihydroxy-6-methylphenyl)octane-1,3,5,7-tetrone-[acp] (MNXM147664; metacycM:CPD-17794), C28H37N3O14PS*2, charge -1, SMILES [*]N[C@@H](COP(=O)([O-])OCC(C)(C)[C@@H](O)C(=O)NCCC(=O)NCCSC(=O)CC(=O)CC(=O)CC(=O)C1=C(C)C=C(O)C=C1O)C([*])=O
- CoA (MNXM727276; chebi:57287), C21H32N7O16P3S, charge -4, SMILES CC(C)(COP(=O)([O-])OP(=O)([O-])OC[C@H]1O[C@@H](N2C=NC3=C2N=CN=C3N)[C@H](O)[C@@H]1OP(=O)([O-])[O-])[C@@H](O)C(=O)NCCC(=O)NCCS
- H2O (WATER; mnx:WATER), H2O, charge 0, SMILES [H]O[H]
EC numbers: 2.3.1

The same reaction in each source database:
- MetaCyc RXN-16531 (2-(2,4-dihydroxy-6-methylbenzoyl)benzene-1,3,5-triol synthase): acetyl-CoA + 6 malonyl-CoA + a soluble [acyl-carrier protein] + 6 H+ => a 1-(2,4-dihydroxy-6-methylphenyl)octane-1,3,5,7-tetrone-[acp] + 7 coenzyme A + 6 CO2 + H2O
